MNXR149796: abscisate,NADPH:oxygen oxidoreductase (8'-hydroxylating)

Reaction: H(+) (MNXM1) + 2-cis-(+)-abscisate (MNXM725931) + O2 (MNXM735438) + NADPH (MNXM738702) = NADP(+) (MNXM5) + (+)-8'-hydroxyabscisate (MNXM733869) + H2O (WATER)
Mass and charge balanced.
Compounds:
- H(+) (MNXM1; mnx:PROTON), H, charge 1, SMILES [H+]
- 2-cis-(+)-abscisate (MNXM725931; chebi:37569), C15H19O4, charge -1, SMILES CC1=CC(=O)CC(C)(C)[C@@]1(O)/C=C/C(C)=C\C(=O)[O-]
- O2 (MNXM735438; chebi:15379), O2, charge 0, SMILES O=O
- NADPH (MNXM738702; chebi:57783), C21H26N7O17P3, charge -4, SMILES NC(=O)C1=CN([C@@H]2O[C@H](COP(=O)([O-])OP(=O)([O-])OC[C@H]3O[C@@H](N4C=NC5=C4N=CN=C5N)[C@H](OP(=O)([O-])[O-])[C@@H]3O)[C@@H](O)[C@H]2O)C=CC1
- NADP(+) (MNXM5; chebi:58349), C21H25N7O17P3, charge -3, SMILES NC(=O)C1=CC=C[N+]([C@@H]2O[C@H](COP(=O)([O-])OP(=O)([O-])OC[C@H]3O[C@@H](N4C=NC5=C4N=CN=C5N)[C@H](OP(=O)([O-])[O-])[C@@H]3O)[C@@H](O)[C@H]2O)=C1
- (+)-8'-hydroxyabscisate (MNXM733869; chebi:58490), C15H19O5, charge -1, SMILES CC1=CC(=O)C[C@](C)(CO)[C@@]1(O)/C=C/C(C)=C\C(=O)[O-]
- H2O (WATER; mnx:WATER), H2O, charge 0, SMILES [H]O[H]
EC numbers: 1.14.13.93 (Transferred entry: 1.14.14.137); 1.14.14.137 ((+)-abscisic acid 8'-hydroxylase)

The same reaction in each source database:
- SABIO-RK 9183: H+ + NADPH + O2 + Abscisate = H2O + NADP+ + 8'-Hydroxyabscisate
- ModelSEED rxn04981 (abscisate,NADPH:oxygen oxidoreductase (8'-hydroxylating); (+)-ABA 8'-hydroxylase; (+)-abscisic acid 8'-hydroxylase; ABA 8'-hydroxylase; R07202): NADPH + O2 + H+ + (-)-ABA = H2O + NADP + 8'-Hydroxyabscisate
- ModelSEED rxn27468 ((+)-ABA 8'-hydroxylase; (+)-abscisic acid 8'-hydroxylase; 1.14.13.93-RXN.r; ABA 8'-hydroxylase; abscisate,NADPH:oxygen oxidoreductase (8'-hydroxylating)): NADPH + O2 + H+ + (-)-ABA = H2O + NADP + 8'-Hydroxyabscisate
- ModelSEED rxn37887 (1.14.13.93-RXN.e; (+)-ABA 8'-hydroxylase; (+)-abscisic acid 8'-hydroxylase; ABA 8'-hydroxylase; abscisate,NADPH:oxygen oxidoreductase (8'-hydroxylating)): NADPH + O2 + H+ + (-)-ABA = H2O + NADP + 8'-Hydroxyabscisate
